# HMBS deficiency
KEGG variant 3145v1, Homo sapiens
Type: 
Gene: HMBS  hydroxymethylbilane synthase

Variations:
mutations; OmimVar: 609806

Diseases:
Porphyria (H01763)

References:
Delfau MH et al. Two different point G to A mutations in exon 10 of the porphobilinogen deaminase gene are responsible for acute intermittent porphyria. J Clin Invest 86:1511-6 (1990) PMID:2243128
